Reaction: alpha-L-fucose + H(+) + 4-nitrophenol = 4-nitrophenyl alpha-L-fucoside + H2O
Mass and charge balanced.

The same reaction in each source database:
- SABIO-RK: H2O + p-Nitrophenyl-alpha-L-fucoside = L-Fucose + p-Nitrophenol

Names: alpha-L-fucosidase
EC numbers: 3.2.1.51 (alpha-L-fucosidase)
Source identifiers: SABIO-RK 6846
MetaNetX MNXR132990
